EC 1.14.13.50: pentachlorophenol monooxygenase (BRENDA) (part 2 of 2)

Subunits:
- 3D-structure of the enzyme; Sphingobium chlorophenolicum [Nakamura 2004]
- homology modeling and model building of three-dimensional structure; Sphingobium chlorophenolicum [Nakamura 2003]
- the predicted enzyme secondary structure comprises 290 residues of betaalphabeta motifs, 2 beta-sheets, 1 beta-hairpins, 6 strands, 15 alpha-helixes, 24 helix-helix interactions and 25 beta-turns; Bacillus tropicus [Aregbesola 2022]
- x * 60000, SDS-PAGE; Sphingobium chlorophenolicum [Nakamura 2003]
- x * 62600-62750, about, native wild-type enzyme, and recombinant wild-type and mutant enzymes, overview; Sphingobium chlorophenolicum [Nakamura 2004]
- x * 64200, about, SDS-PAGE; Bacillus tropicus [Aregbesola 2021]
- monomer (1 * 24000, SDS-PAGE); Pseudomonas fluorescens [Shah 2003]
- monomer (1 * 63000, SDS-PAGE, under certain conditions dimer and multimer conformations are also observed); Flavobacterium sp. [Xun 1991]
- monomer (1 * 64000, SDS-PAGE); Bacillus tropicus [Aregbesola 2022]

Molecular weight:
- 24000 Da (gel filtration); Pseudomonas fluorescens [Shah 2003]
- 30000 Da (gel filtration); Pseudomonas sp. [Thakur 2002]
- 59930 Da (deduced from DNA sequence determination); Sphingomonas sp. [Leung 1999]
- 60000 Da (x * 60000, SDS-PAGE); Sphingobium chlorophenolicum [Nakamura 2003]
- 63000 Da (1 * 63000, SDS-PAGE, under certain conditions dimer and multimer conformations are also observed); Flavobacterium sp. [Xun 1991]
- 66000 Da (gel filtration); Flavobacterium sp. [Xun 1991]

pH optimum:
- 7; Bacillus tropicus [Aregbesola 2022, Aregbesola 2021]
- 7 (assay at); Sphingobium chlorophenolicum [Nakamura 2004, Nakamura 2003]
- 7.5; Arthrobacter sp. [Schenk 1989]
- 7.5-8.5; Flavobacterium sp. [Xun 1991]
- 8 (assay at); Sphingobium chlorophenolicum [Dai 2003]

pH range:
- 5-11.5 (10% of maximal activity at pH 5.0, 25% of maximal activity at pH 6.0, about 10% of maximal activity at pH 11.5, inactive at at pH 12-13); Bacillus tropicus [Aregbesola 2022]
- 6-8.5 (pH 6.0: about 28% of activity maximum, pH 7.5-8.5: activity maximum); Flavobacterium sp. [Xun 1991]

Temperature optimum:
- 25 °C; Arthrobacter sp. [Schenk 1989]
- 25 °C (assay at); Sphingobium chlorophenolicum [Nakamura 2004, Nakamura 2003, Dai 2003]
- 30 °C; Bacillus tropicus [Aregbesola 2022, Aregbesola 2021]
- 40 °C; Flavobacterium sp. [Xun 1991]

Temperature range:
- 30-60 °C (optimum activity at 30°C, about 60% of maximal activity at 60°C); Bacillus tropicus [Aregbesola 2022]
- 40-45 °C (40°C: activity maximum, 45°C: above 75% of activity maximum, 50°C: inactive); Flavobacterium sp. [Xun 1991]

pI:
- 5.84 (sequence calculation); Bacillus tropicus [Aregbesola 2021]

pH stability:
- 6-7.5 (stable at); Bacillus tropicus [Aregbesola 2021]

Thermal stability:
- 25-30 °C (purified enzyme, 180 min, 90% activity remaining); Bacillus tropicus [Aregbesola 2022]
- 25-30 °C (stable at); Bacillus tropicus [Aregbesola 2021]
- 40 °C (purified enzyme, 180 min, 80% activity remaining); Bacillus tropicus [Aregbesola 2022]
- 50 °C (purified enzyme, 180 min, 65% activity remaining); Bacillus tropicus [Aregbesola 2022]
- 60 °C (purified enzyme, 180 min, 20% activity remaining); Bacillus tropicus [Aregbesola 2022]
- 70 °C (purified enzyme, 180 min, no activity remaining); Bacillus tropicus [Aregbesola 2022]

Storage:
- -20°C, as ammonium sulfate precipitate or in solution at concentration greater than 1 mg/ml, 2 months; Flavobacterium sp. [Xun 1991]
- 4°C, 50% loss of activity after 1 week; Flavobacterium sp. [Xun 1991]
- 4°C, in cell extract or as 40-60% fraction of ammonium sulfate precipitation, total loss of activity after 3 days; Flavobacterium sp. [Xun 1991]

Cloning:
- analogues of PCP catabolic genes (cpsABCDE, and p450) are successfully amplified from the whole genome of BtAOA using the primers designed based on the gene sequences retrieved from the whole genome annotation data submitted at NCBI; Bacillus tropicus [Aregbesola 2021]
- DNA and amino acid sequence determination and analysis, expression of His-tagged wild-type and mutant enzymes in Escherichia coli; Sphingobium chlorophenolicum [Nakamura 2004]
- Escherichia coli M15 overexpressing recombinant hexahistidine-tagged pentachlorophenol 4-monooxygenase; Sphingobium chlorophenolicum [Su 2008]
- expression in Escherichia coli; Sphingobium chlorophenolicum [Hlouchova 2012]
- expression of wild-type and mutant enzymes in Escherichia coli strain BL21(DE3); Sphingobium chlorophenolicum [Nakamura 2003]
- gene isolated from Pseudomonas sp. plasmid, recombinant expression in Escherichia coli XLBlue1alpha, DNA sequence analysis of the recombinant clones, comparison with other sequences; Pseudomonas sp. [Thakur 2002]
- gene pcpB, DNA and amino acid sequence analysis, phylogenetic analysis; Sphingomonas sp., Sphingobium chlorophenolicum, Mycolicibacterium chlorophenolicum [Crawford 2006]
- gene pcpB, expression in Escherichia coli; Sphingobium chlorophenolicum [Dai 2003]
- gene pcpD, expression as C-terminally His12-tagged protein in Pseudomonas aeruginosa strain PAO1-Lac; Sphingobium chlorophenolicum [Dai 2003]
- pcpB gene, constitutive overexpression in Escherichia coli, DNA sequence determination and analysis; Flavobacterium sp. [Orser 1993]
- pcpB gene, expression in Escherichia coli and Flavobacterium sp. ATCC 39723 of wild-type and isogenic mutant, DNA sequence analysis; Flavobacterium sp. [Lange 1996]
- pcpB gene, expression in Escherichia coli BL21, DNA sequence analysis; Sphingomonas sp. [Leung 1999]
- pcpB gene, expression of wild-type and mutant in Escherichia coli as glutathione-S-transferase fusion protein; Flavobacterium sp. [Wang 2001]
- sequence comparisons and phylogenetic analysis, recombinant expression of C-terminally His6-tagged enzyme in Escherichia coli strain BL21(DE3); Bacillus tropicus [Aregbesola 2022]

Purification:
- from culture extract to homogeneity, about 13fold; Pseudomonas fluorescens [Shah 2003]
- frozen pellet of cell culture is suspended in lysis buffer (50 mM Tris-HCl, pH 7.7, 025 mM phenylmethanesulfonyl fluoride, 1 microM pepstatin A, lysozyme), cells disrupted by sonication, centrifuged, supernatant purified by affinity chromatography, mixed with Ni-NTA agarose medium, washed, packed into a column, eluted, active fractions combined and stored in buffer (20 mM phosphate buffer, pH 7.0, 0.25 mM phenylmethanesulfonyl fluoride, 5% glycerol); Sphingobium chlorophenolicum [Su 2008]
- partially; Arthrobacter sp. [Schenk 1989]
- recombinant C-terminally His6-tagged enzyme from Escherichia coli strain BL21(DE3) by nickel affinity chromatography; Bacillus tropicus [Aregbesola 2022]
- recombinant enzyme from Escherichia coli to homogeneity; Sphingobium chlorophenolicum [Dai 2003]
- recombinant enzyme from Pseudomonas aeruginosa to over 95% homogeneity by nickel affinity chromatography; Sphingobium chlorophenolicum [Dai 2003]
- recombinant wild-type and mutant enzymes from Escherichia coli; Sphingobium chlorophenolicum [Nakamura 2004]
- recombinant wild-type and mutant enzymes from Escherichia coli strain Bl21(DE3); Sphingobium chlorophenolicum [Nakamura 2003]
- recombinant wild-type and mutant from Escherichia coli as glutathione-S-transferase fusion proteins; Flavobacterium sp. [Wang 2001]

Application:
- the enzyme can be used for development of a model system for the study of recent evolution of catabolic pathways among bacteria that degrade xenobiotic molecules introduced into the environment during the recent past; Sphingomonas sp., Sphingobium chlorophenolicum, Mycolicibacterium chlorophenolicum [Crawford 2006]
- degradation (pentachlorophenol is a chloroaromatic pesticide used to protect lumber, and an environmental pollutant, Sphingobium chlorophenolicum is a microorganism that can degrade the agent to 3-oxoadipate using 5 catalytic enzymes, pentachlorophenol 4-monooxygenase catalyzes the first and rate-limiting step); Sphingobium chlorophenolicum [Su 2008]
- environmental protection (PCP-decontamination of soil and water, degradation of 3,5-dibromophenol derived in soil from the herbicide bromoxynil, i.e. 3,5-dibromo-4-hydroxybenzonitrile); Flavobacterium sp. [Topp 1992]
- environmental protection (bioaugmentation of groundwater with known Sphingobium chlorophenolicum L-1, amendment of nutrients, and air sparging result in an enhanced degradation of pentachlorophenol and hence bioremediation of PCP-contaminated groundwater. The amendments to the site undergoing air sparging may result in more effective and less time-consuming bioremediation of pentachlorophenol-contaminated groundwater without adding significantly high cost and labor); Sphingobium chlorophenolicum [Joshi 2015]
- environmental protection (development of biological methods for the decontamination of halophenol-polluted sites); Flavobacterium sp. [Xun 1992]

Names used:
- CpsB; Bacillus tropicus [Aregbesola 2021]
- GM610_18120 (locus name); Bacillus tropicus [Aregbesola 2022, Aregbesola 2021]
- PCB hydroxylase; Sphingobium chlorophenolicum [Dai 2003]
- PCP 4-monooxygenase; Bacillus tropicus [Aregbesola 2022, Aregbesola 2021]
- PCP hydroxylase; Sphingobium chlorophenolicum [Hlouchova 2012, Rudolph 2014]
- PCP-4-monooxygenase; Pseudomonas fluorescens, Sphingomonas sp., Sphingobium chlorophenolicum, Mycolicibacterium chlorophenolicum, Bacillus tropicus [Shah 2003, Crawford 2006, Aregbesola 2022, Aregbesola 2021]
- PCP-monooxygenase; Pseudomonas fluorescens [Shah 2003]
- PCP4MO; Flavobacterium sp. [Wang 2001, Wang 2002]
- PcpB; Sphingobium chlorophenolicum, Sphingomonas sp., Mycolicibacterium chlorophenolicum, Bacillus tropicus [Nakamura 2004, Nakamura 2003, Dai 2003, Crawford 2006, Su 2008, Joshi 2015, Aregbesola 2022, Aregbesola 2021]
- PcpD; Sphingobium chlorophenolicum [Dai 2003]
- pentachlorophenol 4-monooxygenase; Sphingobium chlorophenolicum [Nakamura 2004, Nakamura 2003, Su 2008]
- pentachlorophenol hydroxylase; Sphingobium chlorophenolicum [Dai 2003, Hlouchova 2012, Rudolph 2014]
- pentachlorophenol monooxygenase; Sphingobium chlorophenolicum [Dai 2003]
- pentachlorophenol-4-monooxygenase; Sphingomonas sp., Sphingobium chlorophenolicum, Mycolicibacterium chlorophenolicum [Crawford 2006]
- Phe4MO; Bacillus tropicus [Aregbesola 2022, Aregbesola 2021]
- tetrachlorobenzoquinone reductase; Sphingobium chlorophenolicum [Dai 2003]

References:
[Schenk 1989] Schenk, T.; Muller, R.; Mörsberger, F.; Otto, M.K.; Lingens, F. Enzymatic dehalogenation of pentachlorophenol by extracts from Arthrobacter sp. strain ATCC 33790 (1989), J. Bacteriol., 171, 5487-5491.
[Xun 1991] Xun, L.; Orser, C.S. Purification and properties of pentachlorophenol hydroxylase, a flavoprotein from Flavobacterium sp. strain ATCC 39723 [published erratum appears in J Bacteriol 1992 Aug;174(15):5176] (1991), J. Bacteriol., 173, 4447-4453.
[Xun 1992] Xun, L.; Topp, E.; Orser, C.S. Diverse substrate range of a Flavobacterium pentachlorophenol hydroxylase and reaction stoichiometries (1992), J. Bacteriol., 174, 2898-2902.
[Topp 1992] Topp, E.; Xun, L.; Orser, C.S. Biodegradation of the herbicide bromoxynil (3,5-dibromo-4-hydroxybenzonitrile) by purified pentachlorophenol hydroxylase and whole cells of Flavobacterium sp. strain ATCC 39723 is accompanied by cyanogenesis (1992), Appl. Environ. Microbiol., 58, 502-506.
[Leung 1999] Leung, K.T.; Campbell, S.; Gan, Y.; White, D.C.; Lee, H.; Trevors, J.T. The role of the Sphingomonas species UG30 pentachlorophenol-4-monooxygenase in p-nitrophenol degradation (1999), FEMS Microbiol. Lett., 173, 247-253.
[Orser 1993] Orser, C.S.; Lange, C.C.; Xun, L.; Zahrt, T.C.; Schneider, B.J. Cloning, sequence analysis, and expression of the Flavobacterium pentachlorophenol-4-monooxygenase gene in Escherichia coli (1993), J. Bacteriol., 175, 411-416.
[Lange 1996] Lange, C.C.; Schneider, B.J.; Orser, C.S. Verification of the role of PCP 4-monooxygenase in chlorine elimination from pentachlorophenol by Flavobacterium sp. strain ATCC 39723 (1996), Biochem. Biophys. Res. Commun., 219, 146-149.
[Wang 2001] Wang, H.; Tiirola, M.A.; Puhakka, J.A.; Kulomaa, M.S. Production and characterization of the recombinant Sphingomonas chlorophenolica pentachlorophenol 4-monooxygenase (2001), Biochem. Biophys. Res. Commun., 289, 161-166.
[Wang 2002] Wang, H.; Marjomaki, V.; Ovod, V.; Kulomaa, M.S. Subcellular localization of pentachlorophenol 4-monooxygenase in Sphingobium chlorophenolicum ATCC 39723 (2002), Biochem. Biophys. Res. Commun., 299, 703-709.
[Thakur 2002] Thakur, I.S.; Verma, P.; Upadhayaya, K. Molecular cloning and characterization of pentachlorophenol-degrading monooxygenase genes of Pseudomonas sp. from the chemostat (2002), Biochem. Biophys. Res. Commun., 290, 770-774.
[Nakamura 2004] Nakamura, T.; Motoyama, T.; Hirono, S.; Yamaguchi, I. Identification, characterization, and site-directed mutagenesis of recombinant pentachlorophenol 4-monooxygenase (2004), Biochim. Biophys. Acta, 1700, 151-159.
[Nakamura 2003] Nakamura, T.; Motoyama, T.; Hirokawa, T.; Hirono, S.; Yamaguchi, I. Computer-aided modeling of pentachlorophenol 4-monooxygenase and site-directed mutagenesis of its active site (2003), Chem. Pharm. Bull., 51, 1293-1298.
[Shah 2003] Shah, S.; Thakur, I.S. Enzymatic dehalogenation of pentachlorophenol by Pseudomonas fluorescens of the microbial community from tannery effluent (2003), Curr. Microbiol., 47, 65-70.
[Dai 2003] Dai, M.; Rogers, J.B.; Warner, J.R.; Copley, S.D. A previously unrecognized step in pentachlorophenol degradation in Sphingobium chlorophenolicum is catalyzed by tetrachlorobenzoquinone reductase (PcpD) (2003), J. Bacteriol., 185, 302-310.
[Crawford 2006] Crawford, R.L.; Jung, C.M.; Strap, J.L. The recent evolution of pentachlorophenol (PCP)-4-monooxygenase (PcpB) and associated pathways for bacterial degradation of PCP (2006), Biodegradation, 18, 525-539.
[Su 2008] Su, Y.; Chen, L.; Bandy, B.; Yang, J. The Catalytic Product of Pentachlorophenol 4-Monooxygenase is Tetra-chlorohydroquinone rather than Tetrachlorobenzoquinone (2008), Open Microbiol. J., 2, 100-106.
[Hlouchova 2012] Hlouchova, K.; Rudolph, J.; Pietari, J.M.; Behlen, L.S.; Copley, S.D. Pentachlorophenol hydroxylase, a poorly functioning enzyme required for degradation of pentachlorophenol by Sphingobium chlorophenolicum (2012), Biochemistry, 51, 3848-3860.
[Rudolph 2014] Rudolph, J.; Erbse, A.H.; Behlen, L.S.; Copley, S.D. A radical intermediate in the conversion of pentachlorophenol to tetrachlorohydroquinone by Sphingobium chlorophenolicum (2014), Biochemistry, 53, 6539-6549 .
[Joshi 2015] Joshi, V.; Prewitt, M.; Ma, D.; Borazjani, H. Enhanced remediation of pentachlorophenol (PCP)-contaminated groundwater by bioaugmentation with known PCP-degrading bacteria (2015), Bioremediat. J., 19, 160-170 .
[Aregbesola 2022] Aregbesola, O.A.; Kumar, A.; Mokoena, M.P.; Olaniran, A.O. Classic pentachlorophenol hydroxylating phenylalanine 4-monooxygenase from indigenous Bacillus tropicus strain AOA-CPS1 cloning, overexpression, purification, characterization and structural homology modelling (2022), Appl. Biochem. Biotechnol., 194, 635-658 .
[Aregbesola 2021] Aregbesola, O.A.; Kumar, A.; Mokoena, M.P.; Olaniran, A.O. Whole-genome sequencing, genome mining, metabolic reconstruction and evolution of pentachlorophenol and other xenobiotic degradation pathways in Bacillus tropicus strain AOA-CPS1 (2021), Funct. Integr. Genomics, 21, 171-193 .